LEC1 regulon
Arabidopsis thaliana, ATRM (Arabidopsis Transcriptional Regulatory Map)

Regulator gene: AT1G21970, Histone superfamily protein

Activated targets (10):
- LEC2 (AT1G28300), AP2/B3-like transcriptional factor family protein: PMID 16935993, 16731585
- AT1G62290, Saposin-like aspartyl protease family protein: PMID 15695450
- SSP (AT2G17090), kinase with tetratricopeptide repeat domain-containing protein: PMID 17208960, 17522888, 16731585, 18024558, 15695450, 18476867
- ABI5 (AT2G36270), Basic-leucine zipper (bZIP) transcription factor family protein: PMID 17522888, 12045268, 12529517
- M17 (AT2G41260), glycine-rich protein / late embryogenesis abundant protein (M17): PMID 12529517
- ABI3 (AT3G24650), AP2/B3-like transcriptional factor family protein: PMID 17208960, 17522888, 14510064, 10634906, 12529517, 16731585, 18024558, 15695450, 9286105, 18476867
- FUS3 (AT3G26790), AP2/B3-like transcriptional factor family protein: PMID 17522888, 18287041, 16731585, 18024558, 18203869, 15695450, 18476867
- WRI1 (AT3G54320), Integrase-type DNA-binding superfamily protein: PMID 19490642, 18689444, 18476867
- AT2S3 (AT4G27160), seed storage albumin 3: PMID 18689444
- AT5G66400, Dehydrin family protein: PMID 12529517

Repressed targets (2):
- MYB13 (AT1G06180), myb domain protein 13: PMID 9681014, 10948227
- EM1 (AT3G51810), Stress induced protein: PMID 10948227
